Pathway: adenosylcobalamin biosynthesis
Organism: Prochlorococcus marinus (strain MIT 9313)

Class: Cofactor biosynthesis

Member: Cobyric acid synthase, gene cobQ (PMT_1183), UniProt Q7V6H6
  Function: Catalyzes amidations at positions B, D, E, and G on adenosylcobyrinic A,C-diamide. NH(2) groups are provided by glutamine, and one molecule of ATP is hydrogenolyzed for each amidation.
  Evidence for the pathway: by sequence model

Sub-pathway: cob(II)yrinate a,c-diamide from sirohydrochlorin (anaerobic route)
Step 6 of 10: Cobalt-precorrin-5B C(1)-methyltransferase, gene cbiD (PMT_0044), UniProt Q7V9B0, EC 2.1.1.195
  Co-precorrin-5B + S-adenosyl-L-methionine = Co-precorrin-6A + S-adenosyl-L-homocysteine [RHEA:26285]
  Function: Catalyzes the methylation of C-1 in cobalt-precorrin-5B to form cobalt-precorrin-6A.
  Evidence for the pathway: by sequence model

Sub-pathway: adenosylcobalamin from cob(II)yrinate a,c-diamide
Step 7 of 7: Adenosylcobinamide-GDP ribazoletransferase, gene cobS (PMT_1861), UniProt Q7V4T2, EC 2.7.8.26
  alpha-ribazole + adenosylcob(III)inamide-GDP = adenosylcob(III)alamin + GMP + H(+) [RHEA:16049]
  alpha-ribazole 5'-phosphate + adenosylcob(III)inamide-GDP = adenosylcob(III)alamin 5'-phosphate + GMP + H(+) [RHEA:23560]
  Cofactors: Mg(2+)
  Location: Cell inner membrane; Multi-pass membrane protein
  Evidence for the pathway: by sequence model
